A KEGG ortholog group

## Functional classification
  KEGG Orthology (KO) > Brite Hierarchies > Protein families: genetic information processing > Membrane trafficking
  Membrane trafficking > Endosome - Lysosome transport > Others > Others
  Membrane trafficking > Endosome - Golgi transport > Others > Others

The ortholog described above: vacuolar protein sorting-associated protein 1
KEGG ortholog K23481
Symbol: VPS1

## Genes in model organisms
  Saccharomyces cerevisiae (budding yeast): VPS1
  Schizosaccharomyces pombe (fission yeast): vps1

## Cross-references
  COG: COG0699
  TC: 9.A.63.1.1

## References
  Yeh E et al. A dynamin-like protein encoded by the yeast sporulation gene SPO15. Nature 349:713-5 (1991) PMID:1825352
